Possible Homo sapiens genes, matched automatically to the figure's text: ADA, NCOA4, LPCAT3, LOX, GSR, GPX4

Caption: Ferroptosis mechanisms. Ferroptosis is mainly caused by the iron metabolic pathway (orange line), GSH function (green line), lipid peroxidation (blue line), and VDAC pathway (purple line); regulation of ferroptosis by the ferroxidase inhibitory protein 1-coenzyme Q10 is shown by the pink line. After iron overload, free Fe2 + can form hydroxyl radicals through the Fenton reaction, promoting lipid ROS leading to ferroptosis, and excessive iron accumulation can also lead to ferroptosis. Massive exploitation of VDAC channels leads to mitochondrial hyperpolarization, increased ROS accumulation, ferroptosis. GSH levels reduced, leading to reduced antioxidant levels; it can lead to the accumulation of reactive oxygen species. Lipid metabolism leads to lipid peroxidation through a series of reactions.
Paper: Recent progress in the effect of ferroptosis of HSCs on the development of liver fibrosis. Rui Tang, et al. Front Mol Biosci. 2023;10(1):1258870. PMC10584331, F1
Pathway figure: Ferroptosis mechanisms
